Reaction: NADH (MNXM10) + (+)-artemisinic aldehyde (MNXM8320) = (2Z,6E)-farnesol (MNXM1107774) + NAD(+) (MNXM8)
Not balanced or not checked.
Compounds:
- NADH (MNXM10; chebi:57945), C21H27N7O14P2, charge -2, SMILES NC(=O)C1=CN([C@@H]2O[C@H](COP(=O)([O-])OP(=O)([O-])OC[C@H]3O[C@@H](N4C=NC5=C4N=CN=C5N)[C@H](O)[C@@H]3O)[C@@H](O)[C@H]2O)C=CC1
- (+)-artemisinic aldehyde (MNXM8320; chebi:64688), C15H22O, charge 0, SMILES C=C(C=O)[C@@H]1CC[C@@H](C)[C@@H]2CCC(C)=C[C@@H]21
- (2Z,6E)-farnesol (MNXM1107774; chebi:16774), C15H26O, charge 0, SMILES CC(C)=CCC/C(C)=C/CC/C(C)=C\CO
- NAD(+) (MNXM8; chebi:57540), C21H26N7O14P2, charge -1, SMILES NC(=O)C1=CC=C[N+]([C@@H]2O[C@H](COP(=O)([O-])OP(=O)([O-])OC[C@H]3O[C@@H](N4C=NC5=C4N=CN=C5N)[C@H](O)[C@@H]3O)[C@@H](O)[C@H]2O)=C1

The same reaction in each source database:
- ModelSEED: NAD + 2-cis,6-trans-Farnesol = NADH + 3 H+ + artemisinic aldehyde

Names: alcohol dehydrogenase [NAD(P)+]; ALCOHOL-DEHYDROGENASE-NADP+-RXN.c.metaexp.2-CIS6-TRANS-FARNESOL_CPD-7557_NAD_NADH; alcohol dehydrogenase [NAD(P)]; alcohol:NAD(P)+ oxidoreductase; aldehyde reductase (NADPH/NADH); retinal reductase; alcohol dehydrogenase [NAD(P)(+)]
EC numbers: 1.1.1.71 (alcohol dehydrogenase [NAD(P)(+)])
Source identifiers: ModelSEED rxn35712
MetaNetX MNXR181049
